Citric acid cycle in Homo sapiens
Subsystem of Recon3D, a genome-scale metabolic model of Homo sapiens. It holds 20 reactions and 28 genes.

1. Isocitrate dehydrogenase  NADP, EC 1.1.1.42
   Isocitrate + NADP+ → 2-Oxoglutarate + CO2 + NADPH  (peroxisome/glyoxysome)
   Genes: IDH1

2. Succinate dehydrogenase, EC 1.3.5.1
   FAD + Succinate ⇌ FADH2 + Fumarate  (mitochondria)
   Genes: SDHA and SDHD and SDHC and SDHB

3. Fumarase  mitochondrial, EC 4.2.1.2
   Fumarate + H2O ⇌ L-Malate  (mitochondria)
   Genes: FH

4. Malate dehydrogenase  mitochondrial, EC 1.1.1.37, 1.1.1.299
   L-Malate + NAD+ ⇌ H+ + NADH + Oxaloacetate  (mitochondria)
   Genes: MDH2 or MDH1

5. Citrate synthase, EC 2.3.3.16, 2.3.3.1, 2.3.3.3
   Acetyl-CoA + H2O + Oxaloacetate → Citrate + CoA + H+  (mitochondria)
   Genes: CS or CS

6. Aconitate hydratase, EC 4.2.1.3
   Citrate ⇌ Isocitrate  (mitochondria)
   Genes: ACO2 or ACO1

7. Isocitrate dehydrogenase  NAD, EC 1.1.1.286, 1.1.1.41
   Isocitrate + NAD+ → 2-Oxoglutarate + CO2 + NADH  (mitochondria)
   Genes: (IDH3G and IDH3B and IDH3A) or (IDH3B and IDH3G and IDH3A) or (IDH3B and IDH3G and IDH3A) or (IDH3B and IDH3G and IDH3A) or (IDH3G and IDH3A and IDH3B) or (IDH3G and IDH3A and IDH3B)

8. 2-oxoglutarate dehydrogenase, EC 1.2.1.52, 2.3.1.61, 1.8.1.4, 1.2.4.2
   2-Oxoglutarate + CoA + NAD+ → CO2 + NADH + Succinyl-CoA  (mitochondria)
   Genes: (OGDH and DLD and PDHX and DLST) or (OGDH and DLD and PDHX and DLST)

9. Succinyl-CoA ligase (GDP-forming), EC 6.2.1.4
   CoA + GTP + Succinate ⇌ GDP + Phosphate + Succinyl-CoA  (mitochondria)
   Genes: SUCLG1 and SUCLG2

10. Succinate  CoA ligase  ADP forming, EC 6.2.1.5
   ATP + CoA + Succinate ⇌ ADP + Phosphate + Succinyl-CoA  (mitochondria)
   Genes: SUCLG1 and SUCLA2

11. Isocitrate dehydrogenase  NADP, EC 1.1.1.42
   Isocitrate + NADP+ ⇌ 2-Oxoglutarate + CO2 + NADPH  (mitochondria)
   Genes: IDH2

12. L alanine transaminase  mitochondrial, EC 2.6.1.2
   2-Oxoglutarate + L-Alanine ⇌ L-Glutamate + Pyruvate  (mitochondria)
   Genes: GPT2 or GPT

13. Malate dehydrogenase  peroxisomal, EC 1.1.1.37, 1.1.1.299
   L-Malate + NAD+ ⇌ H+ + NADH + Oxaloacetate  (peroxisome/glyoxysome)

14. Citrate lyase, EC 4.1.3.6
   Citrate → Acetate + Oxaloacetate  (cytosol)
   Genes: CLYBL or CLYBL

15. Malate dehydrogenase, EC 1.1.1.37, 1.1.1.299
   L-Malate + NAD+ ⇌ H+ + NADH + Oxaloacetate  (cytosol)
   Genes: MDH1B or MDH1

16. Aconitate hydratase, EC 4.2.1.3
   Citrate ⇌ Isocitrate  (cytosol)
   Genes: IREB2 or ACO1

17. Isocitrate dehydrogenase (NADP), EC 1.1.1.42
   Isocitrate + NADP+ → 2-Oxoglutarate + CO2 + NADPH  (cytosol)
   Genes: IDH1

18. ATP-Citrate lyase, EC 4.1.3.6, 2.3.3.8
   ATP + Citrate + CoA → Acetyl-CoA + ADP + Oxaloacetate + Phosphate  (cytosol)
   Genes: ACLY or ACLY

19. Fumarase, EC 4.2.1.2
   Fumarate + H2O ⇌ L-Malate  (cytosol)
   Genes: FH

20. Succinate:Ubiquinone Oxidoreductase
   Ubiquinone-10 + Succinate → Fumarate + Ubiquinol-10  (mitochondria)
   Genes: SDHA and SDHB and SDHC and SDHD